Organism: Homo sapiens (Human)

Sub-pathway: L-asparagine from L-aspartate (L-Gln route)
Step 1 of 1: Asparagine synthetase [glutamine-hydrolyzing], gene ASNS, UniProt P08243, EC 3.5.1.2, 6.3.5.4
  L-aspartate + L-glutamine + ATP + H2O => L-asparagine + L-glutamate + AMP + diphosphate + H(+) [RHEA:12228] PMID:2564390, PMID:2573597, PMID:31552298, PMID:39627226
  L-glutamine + H2O => L-glutamate + NH4(+) [RHEA:15889] PMID:2564390, PMID:2573597, PMID:31552298, PMID:39627226
  L-aspartate + NH4(+) + ATP => L-asparagine + AMP + diphosphate + H(+) [RHEA:11372] PMID:2564390, PMID:2573597, PMID:31552298, PMID:39627226
  Function: Catalyzes the ATP-dependent synthesis of L-asparagine from L-aspartate, using L-glutamine as a source of nitrogen (PubMed:2564390, PubMed:2573597). Can also use ammonia as the nitrogen source in vitro (PubMed:2564390, PubMed:2573597).

Pathway: L-asparagine biosynthesis (amino-acid biosynthesis) in Homo sapiens (Human).
